Limited allele-specific gene expression in highly polyploid sugarcane
Limited allele-specific gene expression in highly polyploid sugarcane. Gabriel Rodrigues Alves Margarido, et al. Genome Res. 2022 Feb;32(2):297-308. PMC8805727, F4

Genes in the phenylpropanoid pathway with consistent ASE for SRA5 and KQ228. Enzymes in orange correspond to genes with consistent ASE in the internodes of SRA5 but not in KQ228. The metabolic step in blue indicates different genes with consistent ASE in either genotype. (BGLU) β-Glucosidase; (C4H) trans-cinnamate 4-monooxygenase; (4CL) 4-coumarate-CoA ligase; (HCT) shikimate O-hydroxycinnamoyltransferase; (CCR) cinnamoyl-CoA reductase; (PER) peroxidase.
